UDP-N-acetyl-alpha-D-glucosamine biosynthesis in Bordetella bronchiseptica (strain ATCC BAA-588 / NCTC 13252 / RB50) (Alcaligenes bronchisepticus)

Class: Nucleotide-sugar biosynthesis

Sub-pathway: N-acetyl-alpha-D-glucosamine 1-phosphate from alpha-D-glucosamine 6-phosphate (route II)
Step 2 of 2: Bifunctional protein GlmU, gene glmU (BB4817), UniProt Q7WE21, EC 2.7.7.23, 2.3.1.157
  alpha-D-glucosamine 1-phosphate + acetyl-CoA = N-acetyl-alpha-D-glucosamine 1-phosphate + CoA + H(+) [RHEA:13725]
  N-acetyl-alpha-D-glucosamine 1-phosphate + UTP + H(+) = UDP-N-acetyl-alpha-D-glucosamine + diphosphate [RHEA:13509]
  Cofactors: Mg(2+)
  Location: Cytoplasm
  Evidence for the pathway: by sequence model

Sub-pathway: UDP-N-acetyl-alpha-D-glucosamine from N-acetyl-alpha-D-glucosamine 1-phosphate
Step 1 of 1: Bifunctional protein GlmU, gene glmU (BB4817), UniProt Q7WE21, EC 2.7.7.23, 2.3.1.157
  alpha-D-glucosamine 1-phosphate + acetyl-CoA = N-acetyl-alpha-D-glucosamine 1-phosphate + CoA + H(+) [RHEA:13725]
  N-acetyl-alpha-D-glucosamine 1-phosphate + UTP + H(+) = UDP-N-acetyl-alpha-D-glucosamine + diphosphate [RHEA:13509]
  Cofactors: Mg(2+)
  Location: Cytoplasm
  Function: Catalyzes the last two sequential reactions in the de novo biosynthetic pathway for UDP-N-acetylglucosamine (UDP-GlcNAc). The C-terminal domain catalyzes the transfer of acetyl group from acetyl coenzyme A to glucosamine-1-phosphate (GlcN-1-P) to produce N-acetylglucosamine-1-phosphate (GlcNAc-1-P), which is converted into UDP-GlcNAc by the transfer of uridine 5-monophosphate (from uridine 5-triphosphate), a reaction catalyzed by the N-terminal domain.
  Evidence for the pathway: by sequence model
